3-N-1(spermine)-7, 24-dihydroxy-5-cholestane 24-sulfate
organism not stated, Comparative Toxicogenomics Database, MeSH C441128

3-N-1(spermine)-7, 24-dihydroxy-5-cholestane 24-sulfate results in decreased activity of protein:
- PTPN1 (PMID 21341673)

Interactions in context:
- 3-N-1(spermine)-7, 24-dihydroxy-5-cholestane 24-sulfate analog binds to and results in decreased activity of PTPN1 protein (PMID 29217773)
